Reaction: diphosphate (MNXM11) + aphidicolan-16beta-ol (MNXM1364482) = (2E,6E,10E)-geranylgeranyl diphosphate (MNXM728266) + H2O (WATER)
Mass and charge balanced.
Compounds:
- diphosphate (MNXM11; chebi:33019), HO7P2, charge -3, SMILES [H]OP(=O)([O-])OP(=O)([O-])[O-]
- aphidicolan-16beta-ol (MNXM1364482; chebi:29519), C20H34O, charge 0, SMILES CC1(C)CCC[C@@]2(C)[C@H]1CC[C@H]1C[C@@H]3C[C@@]12CC[C@@]3(C)O
- (2E,6E,10E)-geranylgeranyl diphosphate (MNXM728266; chebi:58756), C20H33O7P2, charge -3, SMILES CC(C)=CCC/C(C)=C/CC/C(C)=C/CC/C(C)=C/COP(=O)([O-])OP(=O)([O-])[O-]
- H2O (WATER; mnx:WATER), H2O, charge 0, SMILES [H]O[H]

The same reaction in each source database:
- MetaCyc: geranylgeranyl diphosphate + H2O => aphidicolan-16beta-ol + diphosphate

Names: aphidicolan-16beta-ol synthase
EC numbers: 4.2.3.42 (aphidicolan-16beta-ol synthase)
Source identifiers: MetaCyc RXN-10631
MetaNetX MNXR196550
